# potassium channels
Organism: Homo sapiens
Source: Surfaceome, functional category of intercellular communication
Parent category: transporter

Members (4):
1. KCNA3, KCNG4, KCNS1, KCNV2